SLC19A3 protein (gene SLC19A3, UniProt A7E352, BMDBP01957)

Organism: Bos taurus
Type: enzyme
General function: Involved in folic acid binding

Associated metabolites:
Folic acid